tek (ZFIN:ZDB-GENE-990415-56)
GO-CAM causal activity model. Organism: Danio rerio.

Annotated activities:
- tek acts causally upstream of or within heart development [PMID 21045210]
- tek acts causally upstream of or within angiogenesis [PMID 25001479]